Published model iRS1563: acetyl-CoA fermentation to butanoate II
Organism: Zea mays
1 reaction and 1 gene.
The model file names no subsystems; reactions are grouped by the subsystem or pathway that their identifiers have in BiGG, VMH, KEGG or MetaCyc, so a group may be only a fragment of its pathway.

reaction | equation | compartment | EC | gene rule | PMID
(S)-3-Hydroxybutanoyl-CoA:NADP+ oxidoreductase | NADP+ + 3-Hydroxybutanoyl-CoA ⇌ NADPH + H+ + Acetoacetyl-CoA | cytoplasm | - | LOC103636114 | -